a [protein]-dehydrobutyrine (cpd45340) in ModelSEED biochemistry

formula C4H5NOR2, charge 0; SMILES *N/C(=C\C)C(*)=O

MetaCyc Protein-dehydrobutyrine

Formed in:
- Charged-GLT-tRNAs + Proteins-L-Threonines <=> L-Glutamate + H+ + GLT-tRNAs + a [protein]-dehydrobutyrine (rxn58339)
- a [protein]-3-O-(L-glutamyl)-L-threonine <=> L-Glutamate + 2 H+ + a [protein]-dehydrobutyrine (rxn59602)